Reaction: G02632 (MNXM13374) + sulfate (MNXM58) = G09660 (MNXM9322) + H2O (WATER)
Not balanced or not checked.

The same reaction in each source database:
- KEGG: G09660 + H2O <=> G02632 + Sulfate
- ModelSEED: H2O + G09660 = Sulfate + G02632

Names: N-acetyl-D-glucosamine-6-sulfate 6-sulfohydrolase; CHLREDRAFT_205499 arylsulfatase-like protein  [SP:A8IB85_CHLRE]; CHLREDRAFT_205499 arylsulfatase-like protein [SP:A8IB85_CHLRE]; R_R07819_c; N-acetylglucosamine-6-sulfatase
EC numbers: 3.1.6.14 (N-acetylglucosamine-6-sulfatase)
Source identifiers: KEGG R07819, ModelSEED rxn34321
MetaNetX MNXR111404
